ent-kaur-15-en-17-oate (cpd23925) in ModelSEED biochemistry

formula C20H29O2, charge -1, mass 302.0; SMILES CC1(C)CCCC2(C)C1CCC13C=C(C(=O)[O-])C(CCC12)C3; InChIKey DULGJEIWRQIEDP-UHFFFAOYSA-M

Synonyms: ent-kaur-15-en-17-oic acid; kauralexin B1

MetaCyc CPD-13542

Formed in:
- NADPH + O2 + H+ + ent-Isokaurene => H2O + NADP + ent-kaur-15-en-17-oate (rxn23037, EC 1.14.13.-)
Consumed in:
- NADPH + O2 + ent-kaur-15-en-17-oate => H2O + NADP + H+ + ent-kaur-15-en-19-al-17-oate (rxn23035, EC 1.14.13.-)
- O2 + ent-kaur-15-en-17-oate => H2O + ent-kaur-15-en-19-al-17-oate (rxn46216)